# Uroporphyrinogen-III synthase (hemD, b3804, UniProt P09126); also called UROS, Hydroxymethylbilane hydrolyase [cyclizing], Uroporphyrinogen-III cosynthase

Organism: Escherichia coli K-12 MG1655
EC: 4.2.1.75
General function: Involved in uroporphyrinogen-III synthase activity
Specific function: Catalyzes cyclization of the linear tetrapyrrole, hydroxymethylbilane, to the macrocyclic uroporphyrinogen III

## Metabolites
Hydroxymethylbilane; Uroporphyrinogen III; Water

## Gene Ontology
Function: carbon-oxygen lyase activity; catalytic activity; hydro-lyase activity; lyase activity; uroporphyrinogen-III synthase activity
Process: biosynthetic process; cellular biosynthetic process; heterocycle biosynthetic process; metabolic process; tetrapyrrole biosynthetic process

## References
PMID 3054815, PMID 9278503, PMID 1379743, PMID 16738553, PMID 3320969, PMID 3277628, PMID 3040684